2,4,5-Trichlorophenoxyacetic Acid: biotransformation pathway (enviPath, EAWAG-BBD)

2,4,5-Trichlorophenoxyacetic acid, more commonly known as 2,4,5-T, is a widely-used herbicide. For example, it is often used as a weed killer for home lawns. It is considered to be less readily biodegradable than the analogous herbicide 2,4-D. The greater resistance to microbial metabolism likely stems from the additional chlorine substituent on the aromatic ring. However, bacteria have been identified that are capable of metabolizing 2,4,5-T ([http://www.ncbi.nlm.nih.gov/pubmed/7538273|Daubaras et al., 1995]).

Transformation steps:
1. 2,4,5-Trichlorophenol (C1=C(C(=CC(=C1Cl)Cl)O)Cl) => 2,5-Dichlorohydroquinone (C1=C(C(=CC(=C1Cl)O)Cl)O); rule bt0359-3668 SMIRKS [#9,#17,#35,#53]-[c:1]1[c:7][c:6][c:5](-[$(O[H]),$([C](-[O-])=O):4])[c:9][c:8]1>>[#8]-[c:1]1[c:7][c:6][c:5](-[$(O[H]),$([C](-[O-])=O):4])[c:9][c:8]1
2. 2,4,5-Trichlorophenoxyacetic acid (C1=C(C(=CC(=C1Cl)Cl)OCC(=O)[O-])Cl) => Glyoxylate (C(=O)C(=O)[O-]); rule bt0023-3854 SMIRKS [H][#6;A;!$([#6]=[#8]):3]!@-[#8:2]!@-[#6;!$([#6]=[#8]):1]>>[#6:1]-[#8:2].[#6;A:3]=O
3. 2,5-Dichlorohydroquinone (C1=C(C(=CC(=C1Cl)O)Cl)O) => 5-Chloro-1,2,4-trihydroxybenzene (C1=C(C(=CC(=C1Cl)O)O)O)
4. 5-Chloro-1,2,4-trihydroxybenzene (C1=C(C(=CC(=C1Cl)O)O)O) => 2-Hydroxy-1,4-benzoquinone (C1=CC(=O)C(=CC1=O)O)
5. 2-Hydroxy-1,4-benzoquinone (C1=CC(=O)C(=CC1=O)O) => 1,2,4-Benzenetriol (C1=C(C=C(C(=C1)O)O)O); rule bt0107-3557 SMIRKS [O:8]=[#6:1]-1-[#6:2]=[#6:3]-[#6:4](=[O:7])-[#6:5]=[#6:6]-1>>[#8:7]-[#6:4]1-[#6:3]=[#6:2]-[#6:1](-[#8:8])=[#6:6]-[#6:5]=1
6. 1,2,4-Benzenetriol (C1=C(C=C(C(=C1)O)O)O) => Maleylacetate (C(=C/C(=O)[O-])/C(=O)CC(=O)[O-])
7. Maleylacetate (C(=C/C(=O)[O-])/C(=O)CC(=O)[O-]) => 3-Oxoadipate (C(CC(=O)[O-])C(=O)CC(=O)[O-])